Data on one enzyme class from the literature (BRENDA) (part 4 of 11)
Reaction: 2 L-ascorbate +

Inhibitors (-) (continued):
- phenylhydrazine (a suicide substrate); Pisum sativum [Turner 2018]
- reduced glutathione (25% inhibition at 3 mM); Pallavicinia lyellii [Sajitha Rajan 2010]
- reduced glutathione (33% inhibition at 5 mM); Raphanus sativus [Ohya 1997]
- reduced glutathione (enzyme form C: 75% inhibition at 0.25 mM for 10 min); Pisum sativum [Gerbling 1984]
- salicylic acid; Cenchrus americanus [Reddy 2009]
- salicylic acid (98% inhibition at 0.5 mM); Pallavicinia lyellii [Sajitha Rajan 2010]
- salicylic acid (biologically active, reversible inhibition, 59% inhibition at 0.1 mM, 83% inhibition at 0.2 mM, 95% inhibition at 1 mM, the inhibition is not time-dependent); Nicotiana tabacum [Durner 1995]
- salicylic acid (reducing substrate, not inhibitory); Camellia sinensis, Nicotiana tabacum [Kvaratskhelia 1997]
- Sn2+ (inhibits the enzyme at 1 mM, complete inhibition at 5 mM); Cucumis metulifer [Denli 2020]
- Sodium azide (1 mM, 72% residual activity, APX 1, 55% residual activity, APX 2); Oryza sativa [Sharma 2004]
- Sodium azide (25.9% activity remaining at 1 mM); Cucumis metulifer [Denli 2020]
- sodium nitroprusside (partial); Arabidopsis thaliana [Murgia 2004]
- Zn2+; Euglena gracilis [Shigeoka 1980b]
- Zn2+ (inhibits the enzyme at 1-10 mM); Cucumis metulifer [Denli 2020]
- Zn2+ (leaves of plants grown with both low and high Zn show accumulation of lipid peroxides, ascorbate and dehydroascorbate, associated with a decrease in the activity of the enzyme); Zea mays [Pandey 2002]

Ki:
- 0.0018 mM for KCN (competitive inhibition against H2O2); Euglena gracilis [Shigeoka 1980b]
- 0.0083 mM for KCN (uncompetitive inhibition against L-ascorbic acid); Euglena gracilis [Shigeoka 1980b]
- 0.0308 mM for hydroxylamine; Cenchrus americanus [Reddy 2009]
- 0.059 mM for NaN3 (uncompetitive inhibition against H2O2); Euglena gracilis [Shigeoka 1980b]
- 0.085 mM for NaN3 (competitive inhibition against L-ascorbic acid); Euglena gracilis [Shigeoka 1980b]
- 0.1905 mM for salicylic acid; Cenchrus americanus [Reddy 2009]

KM:
- Km of recombinant enzyme-B produced in E. coli; Galdieria partita [Kitajima 2002]
- Km values comparable with those of higher plants; Galdieria partita [Sano 2001]
- ascorbate can saturate the ascorbate-dependent hemoperoxidase activity indicating that the enzyme obeys Michaelis-Menten kinetics; Trypanosoma cruzi [Wilkinson 2002]
- both forms of the enzyme show a very high affinity for H2O2, Km values below 0.005; Pisum sativum [Gerbling 1984]
- kinetics, overview; Cucumis metulifer [Denli 2020]
- pre-steady state and steady-state kinetic analysis of wild-type and mutant enzymes, formation of high-valent Compound I and Compound II intermediates, detailed overview. The steady-state oxidation of ascorbate by APX does not obey simple Michaelis-Menten kinetics, and a sigmoidal dependence of rate on substrate concentration is observed. The mutant A134P variant behaves similarly. In contrast, oxidation of guaiacol by A134P exhibits conventional Michaelis-Menten type kinetics; Pisum sativum [Turner 2018]
- steady-state Michaelis-Menten kietics; Musa x paradisiaca [Yadav 2019]
- the reaction does not follow Michaelis-Menten kinetics, Hill plots; Glycine max [Dalton 1987]
- untreated cells, sigmoidal dependence of reaction rate on ascorbate concentration, in heat shock cells, hyperbolic dependence of reaction rate on ascorbate concentration and 5-fold decrease in Km-value; Nicotiana tabacum [Vacca 2004]
- 0.000043 mM for 2,2'-azino-bis(3-ethylbenzothiazoline-6-sulfonic acid) (pH 7.0, temperature not specified in the publication. Hill coefficient n is 1.0); Panicum virgatum [Kovacs 2013]
- 0.011 mM for H2O2 (recombinant enzyme 1); Glycine max [Caldwell 1998]
- 0.017 mM for guaiacol (25°C, mutant enzyme W208F); Leishmania major [Yadav 2008]
- 0.02 mM for H2O2; Chlorella vulgaris [Takeda 1998]
- 0.02 mM for H2O2 (recombinant enzyme); Glycine max [Dalton 1996]
- 0.0217 mM for H2O2 (wild-type enzyme); Nicotiana tabacum [Kitajima 2007]
- 0.022 mM for H2O2 (wild-type enzyme); Nicotiana tabacum [Kitajima 2008a, Kitajima 2008b]
- 0.024 mM for H2O2; Brassica rapa [Ishikawa 1996]
- 0.024 mM for H2O2 (recombinant enzyme 2); Glycine max [Caldwell 1998]
- 0.025 mM for cytochrome c (25°C, mutant enzyme W208F); Leishmania major [Yadav 2008]
- 0.0287 mM for H2O2 (in 50 mM potassium phosphate (pH 7.0), at 22°C); Pallavicinia lyellii [Sajitha Rajan 2010]
- 0.029 mM for cytochrome c (pH 7.4, 25°C); Trypanosoma cruzi [Hugo 2017]
- 0.033 mM for H2O2 (pH 6.5, APX 1); Oryza sativa [Sharma 2004]
- 0.0343 mM for H2O2 (mutant enzyme C126A); Nicotiana tabacum [Kitajima 2008a]
- 0.035 mM for H2O2; Zea mays [Koshiba 1993]
- 0.038 mM for H2O2 (pH 6.4, untreated cells); Nicotiana tabacum [Vacca 2004]
- 0.041 mM for L-ascorbate (pH 6.4, heat-shock cells); Nicotiana tabacum [Vacca 2004]
- 0.042 mM for H2O2 (wild-type enzyme); Galdieria partita [Kitajima 2008b]
- 0.047 mM for H2O2 (pH 6.4, heat-shock cells); Nicotiana tabacum [Vacca 2004]
- 0.05 mM for H2O2 (mutant enzyme C25S); Galdieria partita [Kitajima 2008b]
- 0.05 mM for H2O2 (native and recombinant enzyme); Chlamydomonas sp. [Takeda 2000]
- 0.05 mM for H2O2 (pH 8.0); Crocus sativus [Ghamsari 2004]
- 0.052 mM for H2O2 (mutant enzyme C25S/C121S); Galdieria partita [Kitajima 2008b]
- 0.0537 mM for H2O2 (mutant enzyme C26S/C126A); Nicotiana tabacum [Kitajima 2008a]
- 0.056 mM for H2O2 (substrate: L-ascorbic acid); Euglena gracilis [Shigeoka 1980b]
- 0.06 mM for H2O2 (pH 7.5, 25°C); Ricinus communis [Karyotou 2005]
- 0.0606 mM for H2O2 (mutant enzyme C26S); Nicotiana tabacum [Kitajima 2008a]
- 0.061 mM for H2O2 (mutant enzyme C26S); Nicotiana tabacum [Kitajima 2008b]
- 0.065 mM for H2O2 (pH 6.2, 30°C, cell-free enzyme extract); Cucumis metulifer [Denli 2020]
- 0.07 mM for ascorbate (recombinant PgAPX); Cenchrus americanus [Reddy 2009]
- 0.076 mM for ascorbate; Solanum tuberosum [De Leonardis 2000]
- 0.076 mM for H2O2 (pH 7.0, APX 2); Oryza sativa [Sharma 2004]
- 0.08 mM for H2O2; Solanum tuberosum [De Leonardis 2000]
- 0.0939 mM for H2O2 (mutant enzyme W35F); Nicotiana tabacum [Kitajima 2008a, Kitajima 2007]
- 0.102 mM for L-ascorbate (mutant S160M, pH 7.0, 25°C); Pisum sativum [Metcalfe 2004]
- 0.11 mM for H2O2 (pH 7.4, 37°C); Citrus limon [Dai 2012]
- 0.111 mM for ascorbate; Chlorella vulgaris [Takeda 1998]
- 0.117 mM for L-ascorbate (wild-type enzyme); Galdieria partita [Kitajima 2008b]
- 0.12 mM for H2O2; Helicoverpa zea, Gossypium hirsutum [Mathews 1997, Li 2007]
- 0.12 mM for H2O2 (25°C); Populus tomentosa [Lu 2007a]
- 0.123 mM for L-ascorbate (in 50 mM potassium phosphate (pH 7.0), at 22°C); Pallavicinia lyellii [Sajitha Rajan 2010]
- 0.13 mM for H2O2; Raphanus sativus [Ohya 1997]
- 0.13 mM for L-ascorbate (pH 7.0, 25°C); Musa x paradisiaca [Yadav 2019]
- 0.136 mM for H2O2 (mutant enzyme C26S/W35F/C126A); Nicotiana tabacum [Kitajima 2008a]
- 0.14 mM for ascorbate; Helicoverpa zea [Mathews 1997]
- 0.15 mM for L-ascorbate (pH 8.0); Crocus sativus [Ghamsari 2004]
- 0.167 mM for L-ascorbate (mutant enzyme W35F); Nicotiana tabacum [Kitajima 2008a]
- 0.17 mM for L-ascorbate (mutant enzyme W35F); Nicotiana tabacum [Kitajima 2007]
- 0.17 mM for L-ascorbate (pH 7.0, 25°C, mutant H42E); Pisum sativum [Lad 2002]
- 0.19 mM for L-ascorbate (mutant enzyme C26S/W35F/C126A); Nicotiana tabacum [Kitajima 2008a]
- 0.19 mM for L-ascorbate (pH 7.4, 25°C); Trypanosoma cruzi [Hugo 2017]
- 0.198 mM for L-ascorbate (mutant enzyme C126A); Nicotiana tabacum [Kitajima 2008a]
- 0.2 mM for ascorbate (pH 7.0, APX 2); Oryza sativa [Sharma 2004]
- 0.22 mM for H2O2 (substrate: pyrogallol); Euglena gracilis [Shigeoka 1980b]
- 0.229 mM for L-ascorbate (pH 6.4, untreated cells); Nicotiana tabacum [Vacca 2004]
- 0.23 mM for H2O2 (pH 7.0, 25°C); Musa x paradisiaca [Yadav 2019]
- 0.285 mM for L-ascorbate (pH 6.2, 30°C, cell-free enzyme extract); Cucumis metulifer [Denli 2020]
- 0.3 mM for ascorbate (pH 7.5, 25°C); Ricinus communis [Karyotou 2005]
- 0.333 mM for ascorbate (recombinant enzyme 1); Glycine max [Caldwell 1998]
- 0.34 mM for ascorbate (native and recombinant enzyme); Chlamydomonas sp. [Takeda 2000]
- 0.35 mM for ascorbate (recombinant enzyme); Glycine max [Dalton 1996]
- 0.355 mM for L-ascorbate (wild-type, pH 7.0, 25°C); Pisum sativum [Metcalfe 2004]
- 0.38 mM for ascorbate; Zea mays [Koshiba 1993]
- 0.394 mM for L-ascorbate (mutant enzyme C25S/C121S); Galdieria partita [Kitajima 2008b]
- 0.395 mM for L-ascorbate (wild-type enzyme); Nicotiana tabacum [Kitajima 2008a, Kitajima 2007, Kitajima 2008b]
- 0.4 mM for L-ascorbate (pH 6.5, APX 1); Oryza sativa [Sharma 2004]
- 0.4 mM for L-ascorbate (pH 7.4, 37°C); Citrus limon [Dai 2012]
- 0.402 mM for ascorbate; Brassica rapa [Ishikawa 1996]
- 0.41 mM for L-ascorbate (pH 7.0, 25°C, wild-type); Pisum sativum [Lad 2002]
- 0.41 mM for L-ascorbic acid; Euglena gracilis [Shigeoka 1980b]
- 0.43 mM for L-ascorbate; Gossypium hirsutum [Li 2007]
- 0.467 mM for ascorbate (recombinant enzyme 2); Glycine max [Caldwell 1998]
- 0.493 mM for L-ascorbate (recombinant full length enzyme, in 50 mM potassium phosphate buffer, pH 7.0, at 22°C); Euglena gracilis [Ishikawa 2010]
- 0.496 mM for L-ascorbate (mutant enzyme C25S); Galdieria partita [Kitajima 2008b]
- 0.5 mM for L-ascorbate (pH 7.0, temperature not specified in the publication); Populus tomentosa [Cao 2017]
- 0.506 mM for L-ascorbate (mutant enzyme C26S/C126A); Nicotiana tabacum [Kitajima 2008a]
- 0.53 mM for L-ascorbate (25°C); Populus tomentosa [Lu 2007a]
- 0.566 mM for L-ascorbate (mutant enzyme C26S); Nicotiana tabacum [Kitajima 2008a, Kitajima 2008b]
- 0.77 mM for ascorbate; Raphanus sativus [Ohya 1997]
- 0.804 mM for L-ascorbate (pH 7.0, temperature not specified in the publication. Non-Michaelis-Menten kinetics, Hill ccoefficient n is 1.6); Panicum virgatum [Kovacs 2013]
- 1.8 mM for guaiacol (recombinant enzyme); Glycine max [Dalton 1996]
- 12.3 mM for guaiacol (pH 7.0, 25°C, wild-type); Pisum sativum [Lad 2002]
- 2.4 mM for pyrogallol (recombinant enzyme); Glycine max [Dalton 1996]
- 2.9 mM for ascorbate (enzyme form C); Pisum sativum [Gerbling 1984]
- 2.9 mM for guaiacol (pH 7.0, 25°C, mutant H42E); Pisum sativum [Lad 2002]
- 3.43 mM for H2O2 (pH 7.0, temperature not specified in the publication); Populus tomentosa [Cao 2017]
- 4.2 mM for guaiacol (will-type enzyme); Pisum sativum [Mandelman 1998]
- 6 mM for cytochrome c (25°C, wild-type enzyme); Leishmania major [Yadav 2008]
- 6.1 mM for guaiacol (Cys32Ser mutant); Pisum sativum [Mandelman 1998]
- 6.5 mM for ascorbate (enzyme form B); Pisum sativum [Gerbling 1984]
- 6.7 mM for guaiacol (25°C, wild-type enzyme); Leishmania major [Yadav 2008]
- 7.4 mM for guaiacol (enzyme form C); Pisum sativum [Gerbling 1984]
- 9.6 mM for pyrogallol; Euglena gracilis [Shigeoka 1980b]
- 9.7 mM for guaiacol (DTNB-modified enzyme); Pisum sativum [Mandelman 1998]

kcat:
- of recombinant enzyme-B produced in E. coli; Galdieria partita [Kitajima 2002]
- substrate: guaiacol, effects of Cys32Ser mutagenesis and DTNB-modification; Pisum sativum [Mandelman 1998]
- 0.2 s-1 for ascorbate (CCP2APX); Saccharomyces cerevisiae [Meharenna 2008]
- 0.4 s-1 for 2,2'-azino-bis(3-ethylbenzothiazoline-6-sulfonic acid) (pH 7.0, temperature not specified in the publication. Hill coefficient n is 1.0); Panicum virgatum [Kovacs 2013]
- 0.53 s-1 for ascorbate (25°C, wild-type enzyme); Leishmania major [Yadav 2008]
- 1.5 s-1 for guaiacol (pH 7.0, 25°C, mutant H42E); Pisum sativum [Lad 2002]
- 1.74 s-1 for L-ascorbate (25°C); Populus tomentosa [Lu 2007a]
- 1.83 s-1 for cytochrome c (25°C, wild-type enzyme); Leishmania major [Yadav 2008]
- 1230 s-1 for H2O2 (mutant enzyme C25S); Galdieria partita [Kitajima 2008b]
- 1310 s-1 for H2O2 (mutant enzyme C25S/C121S); Galdieria partita [Kitajima 2008b]
- 1490 s-1 for L-ascorbate (mutant enzyme C25S/C121S); Galdieria partita [Kitajima 2008b]
- 156 s-1 for L-ascorbate (mutant S160M, pH 7.0, 25°C); Pisum sativum [Metcalfe 2004]
- 1570 s-1 for L-ascorbate (mutant enzyme C25S); Galdieria partita [Kitajima 2008b]
- 1580 s-1 for H2O2 (mutant enzyme C26S); Nicotiana tabacum [Kitajima 2008a, Kitajima 2008b]
- 159 s-1 for L-ascorbate (wild-type, pH 7.0, 25°C); Pisum sativum [Metcalfe 2004]
- 160 s-1 for pyrogallol (wild-type, Cys32Ser mutant and DTNB-modified enzyme); Pisum sativum [Mandelman 1998]
- 161 s-1 for L-ascorbate (pH 7.0, temperature not specified in the publication. Non-Michaelis-Menten kinetics, Hill ccoefficient n is 1.6); Panicum virgatum [Kovacs 2013]
- 1630 s-1 for H2O2 (mutant enzyme C126A); Nicotiana tabacum [Kitajima 2008a]
- 1710 s-1 for L-ascorbate (mutant enzyme C126A); Nicotiana tabacum [Kitajima 2008a]
- 1730 s-1 for H2O2 (mutant enzyme C26S/C126A); Nicotiana tabacum [Kitajima 2008a]
- 1800 s-1 for H2O2 (wild-type enzyme); Nicotiana tabacum [Kitajima 2008a, Kitajima 2008b]
- 1910 s-1 for L-ascorbate (mutant enzyme C26S/W35F/C126A); Nicotiana tabacum [Kitajima 2008a]
- 1980 s-1 for L-ascorbate (wild-type enzyme); Galdieria partita [Kitajima 2008b]
- 2.03 s-1 for H2O2 (25°C); Populus tomentosa [Lu 2007a]
- 2.5 s-1 for guaiacol (25°C, wild-type enzyme); Leishmania major [Yadav 2008]
- 2040 s-1 for L-ascorbate (mutant enzyme C26S); Nicotiana tabacum [Kitajima 2008a, Kitajima 2008b]
- 2190 s-1 for H2O2 (wild-type enzyme); Galdieria partita [Kitajima 2008b]
- 2400 s-1 for L-ascorbate (mutant enzyme C26S/C126A); Nicotiana tabacum [Kitajima 2008a]
- 248 s-1 for L-ascorbate (pH 7.0, 25°C, wild-type); Pisum sativum [Lad 2002]
- 2510 s-1 for L-ascorbate (wild-type enzyme); Nicotiana tabacum [Kitajima 2008a, Kitajima 2008b]
- 260 s-1 for L-ascorbate; Gossypium hirsutum [Li 2007]
- 27.24 s-1 for H2O2 (pH 7.0, 25°C); Musa x paradisiaca [Yadav 2019]
- 2833 s-1 for L-ascorbate (mutant enzyme W35F); Nicotiana tabacum [Kitajima 2008a]
- 29.7 s-1 for H2O2 (pH 7.0, temperature not specified in the publication); Populus tomentosa [Cao 2017]
- 3.9 s-1 for L-ascorbate (pH 7.0, 25°C, mutant H42E); Pisum sativum [Lad 2002]
- 3280 s-1 for H2O2 (mutant enzyme C26S/W35F/C126A); Nicotiana tabacum [Kitajima 2008a]
- 3410 s-1 for H2O2 (mutant enzyme W35F); Nicotiana tabacum [Kitajima 2008a]
- 40.42 s-1 for L-ascorbate (pH 7.0, 25°C); Musa x paradisiaca [Yadav 2019]
- 46.71 s-1 for H2O2; Gossypium hirsutum [Li 2007]
- 49.6 s-1 for L-ascorbate (pH 7.0, temperature not specified in the publication); Populus tomentosa [Cao 2017]
- 577 s-1 for H2O2 (recombinant full length enzyme, in 50 mM potassium phosphate buffer, pH 7.0, at 22°C); Euglena gracilis [Ishikawa 2010]
- 66 s-1 for guaiacol (pH 7.0, 25°C, wild-type); Pisum sativum [Lad 2002]
- 696 s-1 for ascorbate; Chlorella vulgaris [Takeda 1998]
- 71.5 s-1 for L-ascorbate (pH 7.4, 37°C); Citrus limon [Dai 2012]
- 754 s-1 for L-ascorbate (recombinant full length enzyme, in 50 mM potassium phosphate buffer, pH 7.0, at 22°C); Euglena gracilis [Ishikawa 2010]
- 760 s-1 for L-ascorbate (in 50 mM potassium phosphate (pH 7.0), at 22°C); Pallavicinia lyellii [Sajitha Rajan 2010]
- 84.5 s-1 for H2O2 (pH 7.4, 37°C); Citrus limon [Dai 2012]

kcat/KM:
- 118.4 mM-1 s-1 for H2O2 (pH 7.0, 25°C); Musa x paradisiaca [Yadav 2019]
- 14.5 mM-1 s-1 for L-ascorbate (pH 7.0, temperature not specified in the publication); Populus tomentosa [Cao 2017]
- 1530 mM-1 s-1 for L-ascorbate (recombinant full length enzyme, in 50 mM potassium phosphate buffer, pH 7.0, at 22°C); Euglena gracilis [Ishikawa 2010]
- 16500 mM-1 s-1 for H2O2 (recombinant full length enzyme, in 50 mM potassium phosphate buffer, pH 7.0, at 22°C); Euglena gracilis [Ishikawa 2010]
- 178 mM-1 s-1 for L-ascorbate (pH 7.4, 37°C); Citrus limon [Dai 2012]
- 210 mM-1 s-1 for cytochrome c (pH 7.4, 25°C); Trypanosoma cruzi [Hugo 2017]
- 310.9 mM-1 s-1 for L-ascorbate (pH 7.0, 25°C); Musa x paradisiaca [Yadav 2019]
- 35 mM-1 s-1 for L-ascorbate (pH 7.4, 25°C); Trypanosoma cruzi [Hugo 2017]
- 59.5 mM-1 s-1 for H2O2 (pH 7.0, temperature not specified in the publication); Populus tomentosa [Cao 2017]
- 6600 mM-1 s-1 for L-ascorbate (in 50 mM potassium phosphate (pH 7.0), at 22°C); Pallavicinia lyellii [Sajitha Rajan 2010]
- 768 mM-1 s-1 for H2O2 (pH 7.4, 37°C); Citrus limon [Dai 2012]

Specific activity:
- effects of media amendments; Glycine max [Dalton 1996]
- enzyme activity of ascorbate peroxidase (APX), for 2 varieties, Suakoko8 and IR31785, in samples of the leaf blade, the sheath of the youngest fully developed leaf of the main culm, the blade and sheath of the third youngest fully developed leaf of the main culm, and the root, samples are fresh or stored for 1-12 weeks frozen, or freeze-dried, overview; Oryza sativa [Hartmann 2019]
- 0.0000264 µmol/min/mg (the specific activity of the purified native enzyme is very low, pH 7.0, 25°C); Musa x paradisiaca [Yadav 2019]
- 0.01 µmol/min/mg (below, pH 7.2, 25°C); Blastochritidia sp. P57, Rhynchopus humris [Skodova-Sverakova 2020]
- 0.01 µmol/min/mg (crude extract of root nodules, the activity is rapidly lost after extraction); Lupinus albus [Dalton 1987]
- 0.039-0.055 µmol/min/mg (different samples grown at different temperatures from 14-34°C, assay at pH 7.2, 25°C); Leptomonas seymouri [Skodova-Sverakova 2020]
- 0.048-0.06 µmol/min/mg (different samples grown at different temperatures from 14-34°C, assay at pH 7.2, 25°C); Crithidia thermophila [Skodova-Sverakova 2020]
- 0.092 µmol/min/mg (crude extract of root nodules); Trifolium subterraneum [Dalton 1987]
- 0.096 µmol/min/mg (crude extract of root nodules, cv Alaska); Pisum sativum [Dalton 1987]
- 0.1 µmol/min/mg (purified enzyme); Pisum sativum [Kelly 1979]
- 0.11 µmol/min/mg (crude extract of root nodules); Medicago sativa [Dalton 1987]
- 0.161 µmol/min/mg (crude extract of root nodules, cv Austrian winter); Pisum sativum [Dalton 1987]
- 0.206 µmol/min/mg (pH 7.2, 25°C); Novymonas esmeraldas [Skodova-Sverakova 2020]
- 0.213 µmol/min/mg (crude extract of root nodules); Vicia sativa [Dalton 1987]
- 0.241 µmol/min/mg (crude extract of root nodules); Vicia faba [Dalton 1987]
- 0.258 µmol/min/mg (crude extract of root nodules); Vigna unguiculata [Dalton 1987]
- 0.26 µmol/min/mg (effect of abscisic acid and EGTA on APX activity, 1 day following chilling stress); Stylosanthes guianensis [Zhou 2009]
- 0.27 µmol/min/mg (effect of abscisic acid and EGTA on APX activity, 7 days, under normal temperature); Stylosanthes guianensis [Zhou 2009]
- 0.28 µmol/min/mg (effect of abscisic acid and EGTA on APX activity, 4 days following chilling stress); Stylosanthes guianensis [Zhou 2009]
- 0.28 µmol/min/mg (effect of abscisic acid and LaCl3 on APX activity, 4 days following chilling stress); Stylosanthes guianensis [Zhou 2009]
- 0.284 µmol/min/mg (crude extract of root nodules); Glycine max [Dalton 1987]
- 0.3 µmol/min/mg (effect of EGTA on APX activity, 4 days following chilling stress); Stylosanthes guianensis [Zhou 2009]
- 0.3 µmol/min/mg (in water, 4 days following chilling stress); Stylosanthes guianensis [Zhou 2009]
- 0.31 µmol/min/mg (effect of LaCl3 on APX activity, 7 days, under normal temperature); Stylosanthes guianensis [Zhou 2009]
- 0.31 µmol/min/mg (effect of abscisic acid and EGTA on APX activity, 4 days, under normal temperature); Stylosanthes guianensis [Zhou 2009]
- 0.31 µmol/min/mg (effect of abscisic acid on APX activity, 7 days, under normal temperature); Stylosanthes guianensis [Zhou 2009]
- 0.32 µmol/min/mg (effect of EGTA on APX activity, 1 day following chilling stress); Stylosanthes guianensis [Zhou 2009]
- 0.32 µmol/min/mg (effect of LaCl3 on APX activity, 4 days following chilling stress); Stylosanthes guianensis [Zhou 2009]
- 0.32 µmol/min/mg (effect of abscisic acid and LaCl3 on APX activity, 1 day following chilling stress); Stylosanthes guianensis [Zhou 2009]
- 0.32 µmol/min/mg (in water, 1 day following chilling stress); Stylosanthes guianensis [Zhou 2009]
- 0.33 µmol/min/mg (effect of EGTA on APX activity, 4 days, under normal temperature); Stylosanthes guianensis [Zhou 2009]
- 0.33 µmol/min/mg (effect of EGTA on APX activity, 7 days, under normal temperature); Stylosanthes guianensis [Zhou 2009]
- 0.33 µmol/min/mg (effect of abscisic acid and LaCl3 on APX activity, 4 days, under normal temperature); Stylosanthes guianensis [Zhou 2009]
- 0.33 µmol/min/mg (effect of abscisic acid and LaCl3 on APX activity, 7 days, under normal temperature); Stylosanthes guianensis [Zhou 2009]
- 0.33 µmol/min/mg (in water, 7 days, under normal temperature); Stylosanthes guianensis [Zhou 2009]
- 0.35 µmol/min/mg (in water, 4 days, under normal temperature); Stylosanthes guianensis [Zhou 2009]
- 0.36 µmol/min/mg (effect of LaCl3 on APX activity, 1 day following chilling stress); Stylosanthes guianensis [Zhou 2009]
- 0.36 µmol/min/mg (effect of abscisic acid on APX activity, 4 days following chilling stress); Stylosanthes guianensis [Zhou 2009]
- 0.366 µmol/min/mg (crude extract of root nodules); Arachis hypogaea [Dalton 1987]
- 0.37 µmol/min/mg (effect of LaCl3 on APX activity, 4 days, under normal temperature); Stylosanthes guianensis [Zhou 2009]
- 0.4 µmol/min/mg (effect of abscisic acid on APX activity, 1 day following chilling stress); Stylosanthes guianensis [Zhou 2009]
- 0.45 µmol/min/mg (effect of abscisic acid on APX activity, 4 days, under normal temperature); Stylosanthes guianensis [Zhou 2009]
- 0.625 µmol/min/mg (light-grown culture, pH 7.2, 25°C. No activity in the dark-grown culture); Euglena gracilis [Skodova-Sverakova 2020]
- 0.7684 µmol/min/mg (crude extract); Euglena gracilis [Shigeoka 1980a]
- 1.3 µmol/min/mg (recombinant enzyme, soluble fraction, addition of 3% NaCl); Chlamydomonas sp. [Takeda 2000]
- 1.6 µmol/min/mg (crude extract, in 50 mM potassium phosphate (pH 7.0), at 22°C); Pallavicinia lyellii [Sajitha Rajan 2010]
- 100 µmol/min/mg (cytosolic enzyme, in the presence and absence of salicylic acid); Camellia sinensis [Kvaratskhelia 1997]
- 117 µmol/min/mg (purified recombinant enzyme); Pisum sativum [Patterson 1994]
- 1307 µmol/min/mg (purified enzyme); Chlorella vulgaris [Takeda 1998]
- 132.2 µmol/min/mg (purified enzyme, electron donor: L-ascorbic acid, electron acceptor: cumene hydroperoxide); Euglena gracilis [Shigeoka 1980b]
- 142.1 µmol/min/mg (purified enzyme, electron donor: D-araboascorbic acid, electron acceptor: H2O2); Euglena gracilis [Shigeoka 1980b]
- 1500 µmol/min/mg (chloroplastic enzyme, in the presence and absence of salicylic acid); Camellia sinensis [Kvaratskhelia 1997]
- 172.8 µmol/min/mg (purified enzyme, electron donor: L-ascorbic acid, electron acceptor: tert-butyl hydroperoxide); Euglena gracilis [Shigeoka 1980b]
- 18 µmol/min/mg (purified enzyme, electron donor: reductic acid, electron acceptor: H2O2); Euglena gracilis [Shigeoka 1980b]
- 18 µmol/min/mg (stress factor heat); Arabidopsis thaliana [Koussevitzky 2008]
- 185.5 µmol/min/mg (purified enzyme, electron donor: pyrogallol, electron acceptor: H2O2); Euglena gracilis [Shigeoka 1980b]
- 19.2 µmol/min/mg (substrate: tert-butyl hydroperoxide); Helicoverpa zea [Mathews 1997]
- 2.8 µmol/min/mg (purified enzyme, electron donor: glutathione, electron acceptor: H2O2); Euglena gracilis [Shigeoka 1980b]
- 20.3 µmol/min/mg (purified enzyme, electron donor: guaiacol, electron acceptor: H2O2); Euglena gracilis [Shigeoka 1980b]
- 20.9 µmol/min/mg (substrate: H2O2); Helicoverpa zea [Mathews 1997]
- 254 µmol/min/mg (purified enzyme, electron donor: L-ascorbic acid, electron acceptor: H2O2); Euglena gracilis [Shigeoka 1980b]
- 3-4 µmol/min/mg (affinity purified preparation); Glycine max [Dalton 1996]
- 3.3 µmol/min/mg (cell extract); Chlorella vulgaris [Takeda 1998]
- 31.7 µmol/min/mg (purified recombinant enzyme); Glycine max [Dalton 1996]
- 32 µmol/min/mg (recombinant enzyme); Glycine max [Jones 1998]
- 34 µmol/min/mg (wild-type enzyme); Glycine max [Jones 1998]
- 34.2 µmol/min/mg (purified enzyme); Glycine max [Dalton 1987]
- 36 µmol/min/mg (purified enzyme); Solanum tuberosum [De Leonardis 2000]
- 37 µmol/min/mg (stress factor drought); Arabidopsis thaliana [Koussevitzky 2008]
- 378 µmol/min/mg (pH 7.5, 25°C); Ricinus communis [Karyotou 2005]
- 4 µmol/min/mg (control); Arabidopsis thaliana [Koussevitzky 2008]
- 4.32 µmol/min/mg (crude extract of root nodules, activity is only detected when soluble polyvinylpolypyrrolidone is included in the buffer and O2 is excluded by through degassing of buffers and performing all extraction steps under a vigorous stream of N2 gas); Alnus rubra [Dalton 1987]
- 456 µmol/min/mg (after 285fold purification, in 50 mM potassium phosphate (pH 7.0), at 22°C); Pallavicinia lyellii [Sajitha Rajan 2010]
- 46.7 µmol/min/mg (partially purified enzyme); Helicoverpa zea [Mathews 1997]
- 5.8 µmol/min/mg (purified enzyme, electron donor: iodide, electron acceptor: H2O2); Euglena gracilis [Shigeoka 1980b]
- 53 µmol/min/mg (stress factors drought and heat); Arabidopsis thaliana [Koussevitzky 2008]
- 56 µmol/min/mg (purified enzyme); Brassica rapa [Ishikawa 1996]
- 561.1 µmol/min/mg (purified enzyme); Raphanus sativus [Ohya 1997]
- 580 µmol/min/mg (purified recombinant enzyme); Chlamydomonas sp. [Takeda 2000]
- 63.6 µmol/min/mg (recombinant enzyme 2, after chromatofocusing); Glycine max [Caldwell 1998]
- 636 µmol/min/mg (purified native enzyme); Chlamydomonas sp. [Takeda 2000]
- 7.1 µmol/min/mg (substrate: cumene hydroperoxide); Helicoverpa zea [Mathews 1997]
- 9.4 µmol/min/mg (recombinant enzyme 1, after DEAE-column chromatography); Glycine max [Caldwell 1998]

Enzyme: EC 1.11.1.11: L-ascorbate peroxidase.

References:
[Dalton 1987] Dalton, D.A.; Hanus, F.J.; Russell, S.A.; Evans, H.J. Purification, properties, and distribution of ascorbate peroxidase in legume root nodules (1987), Plant Physiol., 83, 789-794.
[Gerbling 1984] Gerbling, K.P.; Kelly, G.J.; Fischer, K.H.; Latzko, E. Partial purification an properties of soluble ascorbate peroxidases from pea leaves (1984), J. Plant Physiol., 115, 59-67.
[Shigeoka 1980a] Shigeoka, S.; Nakano, Y.; Kitaoka, S. Metabolism of hydrogen peroxide in Euglena gracilis Z by L-ascorbic acid peroxidase (1980), Biochem. J., 186, 377-380.
[Shigeoka 1980b] Shigeoka, S.; Nahana, Y.; Kitaoka, S. Purification and some properties of L-ascorbic-acid-specific peroxidase in Euglena gracilis Z (1980), Arch. Biochem. Biophys., 201, 121-127.
[Kelly 1979] Kelly, G.J.; Latzko, E. Soluble ascorbate peroxidase (1979), Naturwissenschaften, 66, 67-68.
[Koshiba 1993] Koshiba, T. Cytosolic ascorbate peroxidase in seedlings and leaves of maize (Zea mays) (1993), Plant Cell Physiol., 34, 713-721.
[Patterson 1994] Patterson, W.R.; Poulos, T.L. Characterization and Crystallization of Recombinant Pea Cytosolic Ascorbate Peroxidase (1994), J. Biol. Chem., 269, 17020-17024.
[Durner 1995] Durner, J.; Klessig, D.F. Inhibition of ascorbate peroxidase by salicylic acid and 2,6-dichloroisonicotinic acid, two inducers of plant defense responses (1995), Proc. Natl. Acad. Sci. USA, 92, 11312-11316.
[Dalton 1996] Dalton, D.A.; Diaz del Castillo, L.; Kahn, M.L.; Joyner, S.L.; Chatfield, J.M. Heterologous expression and characterization of soybean cytosolic ascorbate peroxidase (1996), Arch. Biochem. Biophys., 328, 1-8.
[Ishikawa 1996] Ishikawa, T.; Takeda, T.; Shigeoka, S. Purification and characterization of cytosolic ascorbate peroxidase from komatsuna (Brassica rapa) (1996), Plant Sci., 120, 11-18.
[Mathews 1997] Mathews, M.C.; Summers, C.B.; Felton, G.W. Ascorbate peroxidase: a novel antioxidant enzyme in insects (1997), Arch. Insect Biochem. Physiol., 34, 57-68.
[Ohya 1997] Ohya, T.; Morimura, Y.; Saji, H.; Mihara, T.; Ikawa, T. Purification and characterization of ascorbate peroxidase in roots of Japanese radish (1997), Plant Sci., 125, 137-145.
[Caldwell 1998] Caldwell, C.R.; Turano, F.J.; McMahon, M.B. Identification of two cytosolic ascorbate peroxidase cDNAs from soybean leaves and characterization of their products by functional expression in E. coli (1998), Planta, 204, 120-126.
[Kvaratskhelia 1997] Kvaratskhelia, M.; George, S.J.; Thorneley, R.N. Salicylic acid is a reducing substrate and not an effective inhibitor of ascorbate peroxidase (1997), J. Biol. Chem., 272, 20998-21001.
[Takeda 1998] Takeda, T.; Yoshimura, K.; Ishikawa, T.; Shigeoka, S. Purification and characterization of ascorbate peroxidase in Chlorella vulgaris (1998), Biochimie, 80, 295-301.
[Jones 1998] Jones, D.K.; Dalton, D.A.; Rosell, F.I.; Raven, E.L. Class I heme peroxidases: characterization of soybean ascorbate peroxidase (1998), Arch. Biochem. Biophys., 360, 173-178.
[Mandelman 1998] Mandelman, D.; Jamal, J.; Poulos, T.L. Identification of two electron-transfer sites in ascorbate peroxidase using chemical modification, enzyme kinetics, and crystallography (1998), Biochemistry, 37, 17610-17617.
[Takeda 2000] Takeda, T.; Yoshimura, K.; Yoshii, M.; Kanahoshi, H.; Miyasaka, H.; Shigeoka, S. Molecular characterization and physiological role of ascorbate peroxidase from halotolerant Chlamydomonas sp. W80 strain (2000), Arch. Biochem. Biophys., 376, 82-90.
[De Leonardis 2000] De Leonardis, S.; Dipierro, N.; Dipierro, S. Purification and characterization of an ascorbate peroxidase from potato tuber mitochondria (2000), Plant Physiol. Biochem., 38, 773-779.
[Sano 2001] Sano, S.; Ueda, M.; Kitajima, S.; Takeda, T.; Shigeoka, S.; Kurano, N.; Miyachi, S.; Miyake, C.; Yokota, A. Characterization of ascorbate peroxidases from unicellular red alga Galdieria partita (2001), Plant Cell Physiol., 42, 433-440.
[Pandey 2002] Pandey, N.; Singh, A.K.; Pathak, G.C.; Sharma, C.P. Effect of zinc on antioxidant response in maize (Zea mays L.) leaves (2002), Indian J. Exp. Biol., 40, 954-956.
[Wilkinson 2002] Wilkinson, S.R.; Obado, S.O.; Mauricio, I.L.; Kelly, J.M. Trypanosoma cruzi expresses a plant-like ascorbate-dependent hemoperoxidase localized to the endoplasmic reticulum (2002), Proc. Natl. Acad. Sci. USA, 99, 13453-13458.
[Kitajima 2002] Kitajima, S.; Ueda, M.; Sano, S.; Miyake, C.; Kohchi, T.; Tomizawa, K.; Shigeoka, S.; Yokota, A. Stable form of ascorbate peroxidase from the red alga Galdieria partita similar to both chloroplastic and cytosolic isoforms of higher plants (2002), Biosci. Biotechnol. Biochem., 66, 2367-2375.
[Ghamsari 2004] Ghamsari, L.; Keyhani, E. The distinctive features of ascorbate peroxidase in dormant Crocus sativus L. corm (2004), Acta Hortic., 650, 119-125.
[Karyotou 2005] Karyotou, K.; Donaldson, R.P. Ascorbate peroxidase, a scavenger of hydrogen peroxide in glyoxysomal membranes (2005), Arch. Biochem. Biophys., 434, 248-257.
[Lad 2002] Lad, L.; Mewies, M.; Basran, J.; Scrutton, N.S.; Raven, E.L. Role of histidine 42 in ascorbate peroxidase. Kinetic analysis of the H42A and H42E variants (2002), Eur. J. Biochem., 269, 3182-3192.
[Metcalfe 2004] Metcalfe, C.L.; Ott, M.; Patel, N.; Singh, K.; Mistry, S.C.; Goff, H.M.; Raven, E.L. Autocatalytic formation of green heme: evidence for H2O2-dependent formation of a covalent methionine-heme linkage in ascorbate peroxidase (2004), J. Am. Chem. Soc., 126, 16242-16248.
[Murgia 2004] Murgia, I.; Tarantino, D.; Vannini, C.; Bracale, M.; Carravieri, S.; Soave, C. Arabidopsis thaliana plants overexpressing thylakoidal ascorbate peroxidase show increased resistance to Paraquat-induced photooxidative stress and to nitric oxide-induced cell death (2004), Plant J., 38, 940-953.
[Vacca 2004] Vacca, R.A.; de Pinto, M.C.; Valenti, D.; Passarella, S.; Marra, E.; De Gara, L. Production of reactive oxygen species, alteration of cytosolic ascorbate peroxidase, and impairment of mitochondrial metabolism are early events in heat shock-induced programmed cell death in tobacco Bright-Yellow 2 cells (2004), Plant Physiol., 134, 1100-1112.
[Sharma 2004] Sharma, P.; Dubey, R.S. Ascorbate peroxidase from rice seedlings: properties of enzyme isoforms, effects of stresses and protective roles of osmolytes (2004), Plant Sci., 167, 541-550.
[Kitajima 2008a] Kitajima, S.; Kitamura, M.; Koja, N. Triple mutation of Cys26, Trp35, and Cys126 in stromal ascorbate peroxidase confers H2O2 tolerance comparable to that of the cytosolic isoform (2008), Biochem. Biophys. Res. Commun., 372, 918-923.
[Yadav 2008] Yadav, R.K.; Dolai, S.; Pal, S.; Adak, S. Role of tryptophan-208 residue in cytochrome c oxidation by ascorbate peroxidase from Leishmania major-kinetic studies on Trp208Phe mutant and wild type enzyme (2008), Biochim. Biophys. Acta, 1784, 863-871.
[Kitajima 2007] Kitajima, S.; Shimaoka, T.; Kurioka, M.; Yokota, A. Irreversible cross-linking of heme to the distal tryptophan of stromal ascorbate peroxidase in response to rapid inactivation by H2O2 (2007), FEBS J., 274, 3013-3020.
[Kitajima 2008b] Kitajima, S.; Kurioka, M.; Yoshimoto, T.; Shindo, M.; Kanaori, K.; Tajima, K.; Oda, K. A cysteine residue near the propionate side chain of heme is the radical site in ascorbate peroxidase (2008), FEBS J., 275, 470-480.
[Lu 2007a] Lu, H.; Han, R.L.; Jiang, X.N. Heterologous expression and characterization of a proxidomal ascorbate peroxidase from Populus tomentosa (2007), Mol. Biol. Rep., 36, 21-27.
[Li 2007] Li, H.B.; Qin, Y.M.; Pang, Y.; Song, W.Q.; Mei, W.Q.; Zhu, Y.X. A cotton ascorbate peroxidase is involved in hydrogen peroxide homeostasis during fibre cell development (2007), New Phytol., 175, 462-471.
[Meharenna 2008] Meharenna, Y.T.; Oertel, P.; Bhaskar, B.; Poulos, T.L. Engineering ascorbate peroxidase activity into cytochrome c peroxidase (2008), Biochemistry, 47, 10324-10332.
[Zhou 2009] Zhou, B.; Guo, Z. Calcium is involved in the abscisic acid-induced ascorbate peroxidase, superoxide dismutase and chilling resistance in Stylosanthes guianensis (2009), Biol. Plant., 53, 63-68.
[Koussevitzky 2008] Koussevitzky, S.; Suzuki, N.; Huntington, S.; Armijo, L.; Sha, W.; Cortes, D.; Shulaev, V.; Mittler, R. Ascorbate peroxidase 1 plays a key role in the response of Arabidopsis thaliana to stress combination (2008), J. Biol. Chem., 283, 34197-34203.
[Reddy 2009] Reddy, R.A.; Kumar, B.; Reddy, P.S.; Mishra, R.N.; Mahanty, S.; Kaul, T.; Nair, S.; Sopory, S.K.; Reddy, M.K. Molecular cloning and characterization of genes encoding Pennisetum glaucum ascorbate peroxidase and heat-shock factor: interlinking oxidative and heat-stress responses (2009), J. Plant Physiol., 166, 1646-1659.
[Ishikawa 2010] Ishikawa, T.; Tajima, N.; Nishikawa, H.; Gao, Y.; Rapolu, M.; Shibata, H.; Sawa, Y.; Shigeoka, S. Euglena gracilis ascorbate peroxidase forms an intramolecular dimeric structure: its unique molecular characterization (2010), Biochem. J., 426, 125-134.
[Sajitha Rajan 2010] Sajitha Rajan, S.; Murugan, K. Purification and kinetic characterization of the liverwort Pallavicinia lyelli (Hook.) S. Gray. cytosolic ascorbate peroxidase (2010), Plant Physiol. Biochem., 48, 758-763.
[Dai 2012] Dai, Y.; Huang, C.; Wen, L.; Sheu, D.; Lin, C. Lemon ascorbate peroxidase: cDNA cloning and biochemical characterization (2012), Bot. Stud., 53, 9-17.
[Kovacs 2013] Kovacs, F.A.; Sarath, G.; Woodworth, K.; Twigg, P.; Tobias, C.M. Abolishing activity against ascorbate in a cytosolic ascorbate peroxidase from switchgrass (2013), Phytochemistry, 94, 45-52.
[Hugo 2017] Hugo, M.; Martinez, A.; Trujillo, M.; Estrada, D.; Mastrogiovanni, M.; Linares, E.; Augusto, O.; Issoglio, F.; Zeida, A.; Estrin, D.A.; Heijnen, H.F.; Piacenza, L.; Radi, R. Kinetics, subcellular localization, and contribution to parasite virulence of a Trypanosoma cruzi hybrid type A heme peroxidase (TcAPx-CcP) (2017), Proc. Natl. Acad. Sci. USA, 114, E1326-E1335 .
[Cao 2017] Cao, S.; Du, X.; Li, L.; Liu, Y.; Zhang, L.; Pan, X.; Li, Y.; Li, H.; Lu, H. Overexpression of Populus tomentosa cytosolic ascorbate peroxidase enhances abiotic stress tolerance in tobacco plants (2017), Russ. J. Plant Physiol., 64, 224-234 .
[Hartmann 2019] Hartmann, J.; Asch, F. Extraction, storage duration, and storage temperature affect the activity of ascorbate peroxidase, glutathione reductase, and superoxide dismutase in rice tissue (2019), Biology, 8, 70 .
[Denli 2020] Denli, Z.; Dogru, M.; Arabaci, G. Extraction, characterization and inhibition sensitivity of ascorbate peroxidase from kiwano (Cucumis metuliferus) (2020), Fresenius Environ. Bull., 29, 1516-1521 .
[Yadav 2019] Yadav, K.S.; Yadav, P.; Sharma, S.; Khare, S.K. Role of Musa paradisiaca ascorbate peroxidase in the transformation of methyl phenyl sulfide to its sulfoxide (2019), Int. J. Biol. Macromol., 122, 962-968 .
[Turner 2018] Turner, D.D.; Lad, L.; Kwon, H.; Basran, J.; Carr, K.H.; Moody, P.C.E.; Raven, E.L. The role of Ala134 in controlling substrate binding and reactivity in ascorbate peroxidase (2018), J. Inorg. Biochem., 180, 230-234 .
[Skodova-Sverakova 2020] Skodova-Sverakova, I.; Zahonova, K.; Buckova, B.; Fuessy, Z.; Yurchenko, V.; Lukes, J. Catalase and ascorbate peroxidase in Euglenozoan protists (2020), Pathogens, 9, 317 .